lupiwighteone
Homo sapiens, Comparative Toxicogenomics Database, MeSH C000602100

Lupiwighteone results in increased cleavage of protein:
- CASP3, CASP7, CASP8, CASP9, PARP1 (PMID 31604113)

Lupiwighteone results in increased expression of protein:
- AIFM1, BAX, ENDOG (PMID 31604113)

Lupiwighteone results in decreased phosphorylation of protein:
- AKT1, MTOR (PMID 31604113)

Lupiwighteone results in decreased expression of protein:
- BCL2, BID (PMID 31604113)

Effects on cell and tissue processes:
- lupiwighteone results in decreased apoptotic process, in MCF-7 Cells (PMID 31604113)
- lupiwighteone results in decreased apoptotic process, in Breast, Cell Line, Tumor (PMID 31604113)
- 2-(4-morpholinyl)-8-phenyl-4H-1-benzopyran-4-one promotes the reaction [lupiwighteone results in decreased cellular metabolic process], in MCF-7 Cells (PMID 31604113)
- 2-(4-morpholinyl)-8-phenyl-4H-1-benzopyran-4-one promotes the reaction [lupiwighteone results in decreased cellular metabolic process], in Breast, Cell Line, Tumor (PMID 31604113)
- benzyloxycarbonylvalyl-alanyl-aspartyl fluoromethyl ketone inhibits the reaction [lupiwighteone results in decreased cellular metabolic process], in MCF-7 Cells (PMID 31604113)
- benzyloxycarbonylvalyl-alanyl-aspartyl fluoromethyl ketone inhibits the reaction [lupiwighteone results in decreased cellular metabolic process], in Breast, Cell Line, Tumor (PMID 31604113)
- lupiwighteone results in decreased cellular metabolic process, in MCF-7 Cells (PMID 31604113)
- lupiwighteone results in decreased cellular metabolic process, in Breast, Cell Line, Tumor (PMID 31604113)
- N-phenylmaleimide inhibits the reaction [lupiwighteone results in decreased cellular metabolic process], in MCF-7 Cells (PMID 31604113)
- N-phenylmaleimide inhibits the reaction [lupiwighteone results in decreased cellular metabolic process], in Breast, Cell Line, Tumor (PMID 31604113)
- lupiwighteone results in decreased cellular response to DNA damage stimulus, in MCF-7 Cells (PMID 31604113)
- lupiwighteone results in decreased cellular response to DNA damage stimulus, in Breast, Cell Line, Tumor (PMID 31604113)
